MNXR108892: R04447

Reaction: pyrrole-2-carboxylate + H2O = 4-hydroxy-1-pyrroline-2-carboxylate
Mass and charge balanced.

The same reaction in each source database:
- KEGG R04447: 1-Pyrroline-4-hydroxy-2-carboxylate <=> Pyrrole-2-carboxylate + H2O
- ModelSEED rxn03074 (R04447): 1-Pyrroline-4-hydroxy-2-carboxylate = H2O + Pyrrole-2-carboxylate
